receptor
Organism: Homo sapiens
Source: CellChatDB, role

Members (576):
ABCA1, ACKR1, ACKR2, ACKR3, ACKR4, ACVR2A, ACVR2B, ADCYAP1R1, ADGRA2, ADGRB1, ADGRB2, ADGRB3, ADGRE2, ADGRE5, ADGRG1, ADGRG6, ADGRL1, ADGRL2, ADGRL3, ADIPOR1, ADIPOR2, ADORA1, ADORA2A, ADORA2B, ADORA3, ADRA1A, ADRA1B, ADRA1D, ADRA2A, ADRA2B, ADRA2C, ADRB1, ADRB2, ADRB3, AGTR1, AGTR2, ALCAM, ALK, APLNR, APOBR, AR, AVPR1A, AVPR1B, AVPR2, AXL, BDKRB1, BDKRB2, BSG, C3AR1, C5AR1
CADM1, CADM3, CADM4, CALCR, CALCRL, CAP1, CCKAR, CCKBR, CCR1, CCR10, CCR2, CCR3, CCR4, CCR5, CCR6, CCR7, CCR8, CCR9, CD177, CD200R1, CD209, CD22, CD226, CD244, CD27, CD274, CD28, CD34, CD36, CD38, CD4, CD40, CD44, CD47, CD72, CD74, CD8A, CD8B, CD8B2, CD99, CD99L2, CDH1, CDH11, CDH15, CDH2, CDH3, CDH4, CDH5, CEACAM1, CEACAM5
CEACAM6, CEACAM8, CHRM1, CHRM2, CHRM3, CHRM4, CHRM5, CHRNA1, CHRNA10, CHRNA2, CHRNA3, CHRNA4, CHRNA5, CHRNA6, CHRNA7, CHRNA9, CHRNB1, CHRNB2, CHRNB3, CHRNB4, CHRND, CHRNE, CHRNG, CLDN1, CLDN11, CLDN2, CLDN3, CLSTN1, CLSTN2, CLSTN3, CMKLR1, CMKLR2, CNR1, CNR2, CNTN2, CR2, CRHR1, CRHR2, CSF1R, CSF3R, CTLA4, CX3CR1, CXCR1, CXCR2, CXCR3, CXCR4, CXCR5, CXCR6, CYSLTR1, CYSLTR2
DAG1, DCC, DRD1, DRD2, DRD3, DRD4, DRD5, DSCAM, DSG1, DSG2, DSG3, DSG4, EDA2R, EDAR, EDNRA, EDNRB, EGFR, ENTPD1, EPB41L1, EPHA1, EPHA2, EPHA3, EPHA4, EPHA5, EPHA7, EPHA8, EPHB1, EPHB2, EPHB3, EPHB4, EPHB6, EPOR, ERBB3, ERBB4, ESAM, ESR1, ESR2, F11R, F2R, F2RL1, F2RL2, F2RL3, FAS, FGFR1, FGFR2, FGFR3, FGFR4, FLRT1, FLRT2, FLRT3
FLT1, FLT3, FLT4, FPR1, FPR2, FPR3, FSHR, FZD1, FZD10, FZD2, FZD3, FZD4, FZD5, FZD6, FZD7, FZD8, FZD9, GABBR1, GABBR2, GALR1, GALR2, GALR3, GCGR, GHR, GHRHR, GHSR, GIPR, GJA1, GJA3, GJA5, GJC1, GLG1, GLP1R, GLP2R, GLRA2, GLYCAM1, GNRHR, GP6, GPER1, GPR19, GPR37, GPR37L1, GPR55, GPR83, GRIA1, GRIA2, GRIA3, GRIA4, GRID2, GRIK1
GRIK2, GRIK3, GRM1, GRM2, GRM3, GRM4, GRM5, GRM6, GRM7, GRM8, GRPR, GUCY2C, HAVCR2, HCRTR1, HCRTR2, HRH1, HRH2, HRH3, HRH4, HTR1A, HTR1B, HTR1D, HTR1E, HTR1F, HTR2A, HTR2B, HTR2C, HTR3A, HTR3B, HTR3C, HTR3D, HTR3E, HTR4, HTR5A, HTR6, HTR7, ICOS, IGF1R, IGF2R, IGFLR1, IGSF11, IL13RA1, IL13RA2, IL17RB, IL1R2, IL4R, INSR, ITGAL, JAG1, JAM2
JAM3, KDR, KIR2DL1, KIR2DL2, KIR2DL3, KIR2DS1, KIR2DS4, KIR3DL1, KIR3DL2, KIR3DL3, KIR3DS1, KISS1R, KIT, KLRB1, KLRC1, KLRC2, KLRG1, KLRK1, L1CAM, LEPR, LHCGR, LILRB1, LILRB2, LILRB3, LILRB4, LRP1, LRP8, LRRTM1, LRRTM2, LRRTM3, LRRTM4, LTB4R, LTB4R2, LTBR, MADCAM1, MAG, MARCO, MAS1, MC1R, MC2R, MC3R, MC4R, MC5R, MCAM, MCHR1, MERTK, MET, MPL, MPZ, MPZL1
MRC1, MTNR1A, MTNR1B, NCAM1, NCAM2, NCL, NCR3, NECTIN1, NECTIN2, NECTIN3, NECTIN4, NEGR1, NGFR, NLGN1, NLGN2, NLGN3, NMBR, NMUR1, NMUR2, NOTCH1, NOTCH2, NOTCH3, NOTCH4, NPBWR1, NPFFR1, NPFFR2, NPR1, NPR2, NPR3, NPSR1, NPY1R, NPY2R, NPY4R, NPY5R, NPY6R, NR1H2, NR1H3, NR1H4, NR1I2, NR3C1, NR3C2, NRCAM, NTNG1, NTNG2, NTRK1, NTRK2, NTRK3, NTSR1, NTSR2, OCLN
OPRD1, OPRK1, OPRL1, OPRM1, OXTR, P4HB, PARD3, PCDHA1, PCDHA10, PCDHA11, PCDHA12, PCDHA13, PCDHA2, PCDHA3, PCDHA4, PCDHA5, PCDHA6, PCDHA7, PCDHA8, PCDHA9, PCDHAC1, PCDHAC2, PCDHB1, PCDHB10, PCDHB11, PCDHB12, PCDHB13, PCDHB14, PCDHB15, PCDHB16, PCDHB2, PCDHB3, PCDHB4, PCDHB5, PCDHB6, PCDHB7, PCDHB8, PCDHB9, PCDHGA1, PCDHGA10, PCDHGA11, PCDHGA12, PCDHGA2, PCDHGA3, PCDHGA4, PCDHGA5, PCDHGA6, PCDHGA7, PCDHGA8, PCDHGA9
PCDHGB1, PCDHGB2, PCDHGB3, PCDHGB4, PCDHGB5, PCDHGB6, PCDHGB7, PCDHGC3, PCDHGC4, PCDHGC5, PDCD1, PDGFRA, PDGFRB, PECAM1, PGR, PILRA, PILRB, PLAUR, PLXNA1, PLXNA2, PLXNA3, PLXNA4, PLXNB1, PLXNB2, PLXNB3, PLXNC1, PLXND1, PODXL, PPARA, PPARD, PPARG, PRLHR, PRLR, PROCR, PROKR1, PROKR2, PTGDR, PTGDR2, PTGER1, PTGER2, PTGER3, PTGER4, PTGFR, PTGIR, PTH1R, PTH2R, PTPRC, PTPRD, PTPRF, PTPRM
PTPRS, PTPRZ1, PVR, QRFPR, ROBO1, ROBO2, RORA, RORB, RORC, RXFP1, RXFP2, RXFP3, RXFP4, SCTR, SDC1, SDC2, SDC3, SDC4, SELE, SELL, SELP, SORL1, SORT1, SPN, SSTR1, SSTR2, SSTR3, SSTR4, SSTR5, STRA6, SV2A, SV2B, SV2C, TACR1, TACR2, TACR3, TBXA2R, TEK, TGFBR2, THRA, THRB, TIGIT, TLR4, TMEM219, TMIGD3, TNFRSF10A, TNFRSF11A, TNFRSF11B, TNFRSF12A, TNFRSF13B
TNFRSF13C, TNFRSF14, TNFRSF17, TNFRSF18, TNFRSF1A, TNFRSF1B, TNFRSF21, TNFRSF25, TNFRSF4, TNFRSF8, TNFRSF9, TREML2, TRHR, TSHR, TYRO3, UNC5A, UNC5B, UNC5C, UNC5D, UTS2R, VCAM1, VDR, VIPR1, VIPR2, VLDLR, XCR1